Multiple signaling pathways converge on nitric oxide (NO) production, and multiple downstream mediators are involved in its effects in vertebrates
Nitrergic Signaling Mediation of Neurobehavioral Responses to Stress in Zebrafish. João Alphonse Apóstolo Heymbeeck, et al. J Neurochem. 2025 Oct 06;169(10). PMC12498267, F1

Multiple signaling pathways converge on nitric oxide (NO) production, and multiple downstream mediators are involved in its effects in vertebrates. Type 1 nitric oxide synthase (NOS‐1) is canonically coupled to the activation of glutamatergic NMDA receptors, but other receptors (e.g., serotonergic 5‐HT1A and 5‐HT1B) regulate its activity, usually inhibiting NOS‐1 activity. NOS‐2, on the other hand, has its transcription regulated by the activation of cytokine receptors, as well as by other upstream signals (e.g., small‐conductance calcium‐activated potassium (KCNN) channels, not depicted). Both isozymes produce NO, with different regulation by co‐factors and different kinetics; NOS‐1 is calcium‐dependent and short‐lived, while NOS‐2 is calcium‐independent and long‐lived. NO activates soluble guanylate cyclase (sGC), synthesizing cyclic guanosine monophosphate (cGMP) from guanosine triphosphate (GTP). cGMP activates protein kinase G (PKG), which phosphorylates different targets (transcription factors [TFs]), enzymes, ion channels, and neurotransmitter transporters, among others, regulating the activity of these targets. cGMP can also activate cyclic nucleotide‐gated channels, including CNG and HCN channels, depolarizing or hyperpolarizing the neuron. Finally, NO can interact with reactive oxygen species such as superoxide (·O2 −), producing reactive nitrogen species (RNS) such peroxynitrite, nitrogen dioxide, and dinitrogen trioxide, leading to nitrosative stress. Arrows (→) represent activation and/or upregulation of activity; box drawings (┤) represent inhibition and/or downregulation of activity

Possible Homo sapiens genes, matched automatically to the figure's text: FAM20C, CNGA1, CNGA2, CNGA3, CNGA4, CNGB1, CNGB3, HCN1, HCN2, HCN3, HCN4, MALAT1, NANOS2, MTG1, SGCB, GUCY1A2, GUCY1A1, GUCY1B1, GUCY1B2, NT5C2, ALDH7A1, PDE2A, PDE9A, PDE10A, PDE11A, PDE1A, PDE1B, PDE1C, PDE3A, PDE3B, PDE4A, PDE4B, PDE4C, PDE4D, PDE6A, PDE6B, PDE6C, PDE7A, PDE7B, PDE8A, PDE8B, NANOS1
